# ABCA;Active_transporters
Organism: Homo sapiens
Source: Surfaceome, subclasses

Members (11):
ABCA1, ABCA12, ABCA13, ABCA2, ABCA3, ABCA4, ABCA5, ABCA6, ABCA7, ABCA8, ABCA9